Compound: Robustaflavone
KEGG compound C10179
Also called: 3',6''-Biapigenin

[Properties]
  Formula: C30H18O10
  Exact mass: 538.0900
  Mol weight: 538.46

[Classification]
  Lipids > PK  Polyketides > PK12 Flavonoids > PK1204 Biflavonoids and polyflavonoids
  Phytochemical compounds > Flavonoids > Complex flavonoids > Biflavonoids and polyflavonoids

[Cross-references]
  CAS: 49620-13-5
  PubChem: 12365
  LIPIDMAPS: LMPK12040005
  KNApSAcK: C00001094
  NIKKAJI: J10.022F
